Automatic matches of the figure's words to Homo sapiens gene names (unchecked): GIP, KLHL27, MEN1

Caption: Changes in transcript abundance of genes involved in MK-7 metabolic pathway. The biosynthesis pathway from glycerol to MK-7 in B. subtilis 168 was categorized into four modules I–IV. Enzymes: Module I (glycerol metabolism pathway, marked in red): GlpF glycerol uptake facilitator, GlpK glycerol kinase, GlpD glycerol-3-phosphate dehydrogenase, Tpi triosephosphate isomerase. Module II (MEP pathway, marked in blue): Dxs 1-deoxyxylulose-5-phosphate synthase, Dxr 1-deoxyxylulose-5-phosphate reductoisomerase, YacM 2-C-methylerythritol 4-phosphate cytidylyltransferase, IspE 4-diphosphocytidyl-2-C-methylerythritol kinase, YacN 2-C-methylerythritol 2,4-cyclodiphosphate synthase, YgfY 4-hydroxy-3-methylbut-2-enyl diphosphate synthase, YqfP 4-hydroxy-3-methylbut-2-enyl diphosphate reductase, YpgA isopentenyl-diphosphate δ-isomerase, YqiD farnesyl diphosphate synthase. Module III (SA pathway, marked in purple): AroA 3-deoxy-7-phosphoheptulonate synthase, AroB 3-dehydroquinate synthase, AroC 3-dehydroquinate dehydratase, AroD shikimate dehydrogenase, AroK shikimate kinase, AroE 3-phosphoshikimate 1-carboxyvinyltransferase, AroF chorismate synthase. Module IV (MK-7 pathway, marked in green): MenF isochorismate synthase, MenD 2-succinyl-5-enolpyruvyl-6-hydroxy-3-cyclohexene-1-carboxylate synthase, MenH 2-succinyl-6-hydroxy-2,4-cyclohexadiene-1-carboxylate synthase, MenC o-succinylbenzoate synthase, MenE o-succinylbenzoic acid-CoA ligase, MenB 1,4-dihydroxy-2-naphthoyl-CoA synthase, MenI 1,4-dihydroxy-2-naphthoyl-CoA hydrolase, MenA 1,4-dihydroxy-2-naphthoate heptaprenyltransferase, MenG demethylmenaquinone methyltransferase, HepS/HepT heptaprenyl diphosphate synthase component I/II. Other related pathways (branched metabolic pathway, marked in grey): Ldh lactate dehydrogenase, AlsS acetolactate synthase, AlsD acetolactate decarboxylase, AroH chorismate mutase, TrpE anthranilate synthase, PabB/PabA para-aminobenzoate synthase component I/II, DhbB bifunctional isochorismate lyase/aryl carrier protein. Abbreviations of metabolites: Gly glycerol, Gly-3P glycerol-3-phosphate, CDP-ME 4-(cytidine 5′-diphospho)-2-C-methylerythritol, CDP-MEP 2-phospho-4-(cytidine 5′-diphospho)-2-C-methylerythritol, PPA prephenate, PABA para-aminobenzoic acid, ADC 4-amino-4-deoxychorismate, DHDHB (2S,3S)-2,3-dihydro-2,3-dihydroxybenzoate, MG methylglyoxal, G1P glycerol-1-phosphate, G3P glyceraldehyde-3-phosphate, PEP phosphoenolpyruvate, PYR pyruvate, E4P erythrose 4-phosphate, DAHP 3-deoxy-arabino-heptulonate 7-phosphate, DHQ 3-dehydroquinate, DHS 3-dehydroshikimate, SA shikimate, S3P shikimate 3-phosphate, EPSP 5-O-(1-carboxyvinyl)-3-phosphoshikimate, CHA chorismate, DXP 1-deoxyxylulose-5-phosphate, MEP methyl-erythritol-4-diphosphate, HMBPP 1-hydroxy-2-methyl-2-butenyl 4-diphosphate, DMAPP dimethylallyl diphosphate, IPP isopentenyl diphosphate, GPP geranyl diphosphate, FPP farnesyl diphosphate, ICHA isochorismate, SEPHCHC 2-succinyl-5-enolpyruvyl-6-hydroxy-3-cyclohexene-1-carboxylate, SHCHC 2-succinyl-6-hydroxy-2,4-cyclohexadiene-1-carboxylate, OSB 2-succinylbenzoate, OSB-CoA 2-succinyl benzoyl-CoA, DHNA-CoA 1,4-dihydroxy-2-naphthoyl-CoA, DHNA 1,4-dihydroxy-2-naphthoate, DMK 2-demethylmenaquinone, MK-7 menaquinone-7
Paper: Site-directed mutagenesis of the quorum-sensing transcriptional regulator SinR affects the biosynthesis of menaquinone in Bacillus subtilis. Jing Wu, et al. Microb Cell Fact. 2021;20:113. PMC8183045, F8
Pathway figure: Site-directed mutagenesis of the quorum-sensing transcriptional regulator SinR affects the biosynthesis of menaquinone in Bacillus subtilis
